sulprostone
organism not stated, Comparative Toxicogenomics Database, MeSH C016767

Interactions in context:
- sulprostone binds to and results in increased activity of PTGER1 protein (PMID 11882577)
- sulprostone binds to and results in increased activity of PTGER3 protein (PMID 10525081, 11882577, 14622681)

Effects on cell and tissue processes:
- sulprostone affects excitatory postsynaptic potential, in Periaqueductal Gray, Neurons (PMID 17612511)
- sulprostone inhibits the reaction [Dinoprostone inhibits the reaction [AGT protein results in increased vasoconstriction]], in Kidney (PMID 10747002)
